diacylglyceryl-N,N,N-trimethylhomoserine (18:3(9Z,12Z,15Z)/18:4(5Z,9Z,12Z,15Z)) (cpd30280) in ModelSEED biochemistry

Formed in:
- 2 NADH + O2 + 2 H+ + diacylglyceryl-N,N,N-trimethylhomoserine (18:2(9Z,12Z)/18:4(5Z,9Z,12Z,15Z)) <=> 2 H2O + 2 NAD + diacylglyceryl-N,N,N-trimethylhomoserine (18:3(9Z,12Z,15Z)/18:4(5Z,9Z,12Z,15Z)) (rxn34952)
- 2 NADH + O2 + 2 H+ + diacylglyceryl-N,N,N-trimethylhomoserine (18:3(9Z,12Z,15Z)/18:3(5Z,9Z,12Z)) <=> 2 H2O + 2 NAD + diacylglyceryl-N,N,N-trimethylhomoserine (18:3(9Z,12Z,15Z)/18:4(5Z,9Z,12Z,15Z)) (rxn34953)